Isogloboside (Fuc)iGb3Cer (t18:0)
=================================

SwissLipids class SLM:000758293.
Synonyms: alpha-D-Gal-(1->3)-(alpha-L-Fuc-(1->2))-beta-D-Gal-(1->4)-beta-D-Glc-(1<->1')-ceramide(t18:0)
Parent class: Isogloboside (Fuc)iGb3Cer
Formula: C43H78NO23R
SMILES: [C@@H]1([C@@H]([C@H]([C@@H]([C@H](O1)CO)O[C@H]2[C@@H]([C@H]([C@H]([C@H](O2)CO)O)O[C@@H]3[C@@H]([C@H]([C@H]([C@H](O3)CO)O)O)O)O[C@H]4[C@H]([C@@H]([C@@H]([C@@H](O4)C)O)O)O)O)O)OC[C@@H]([C@@H]([C@@H](CCCCCCCCCCCCCC)O)O)NC(=O)*
ChEBI: CHEBI:141199
Lipid structures in the class: 85